One subsystem of Curated model of A. baumannii ATCC 19606 (BioModels MODEL2406250008), a genome-scale metabolic model of Acinetobacter baumannii ATCC 19606 = CIP 70.34 = JCM 6841: 23 reactions and 50 genes.

1. (R)-Malate:NAD+ oxidoreductase (decarboxylating), EC 1.1.1.83
   (R)-Malate + NAD+ => Pyruvate + CO2 + NADH + H+  (cytoplasm)
   Genes: PROKKA_00079

2. 2-Acetolactate pyruvate-lyase (carboxylating), EC 2.2.1.6
   2-(alpha-Hydroxyethyl)thiamine diphosphate + Pyruvate => 2-Acetolactate + Thiamin diphosphate  (cytoplasm)
   Genes: PROKKA_00595 or PROKKA_00220 or PROKKA_00596

3. (S)-3-hydroxy-3-methylglutaryl-CoA acetoacetate-lyase (acetyl-CoA-forming), EC 4.1.3.4
   (S)-3-Hydroxy-3-methylglutaryl-CoA => Acetyl-CoA + Acetoacetate  (cytoplasm)
   Genes: PROKKA_03740 or PROKKA_03691

4. succinyl-CoA:acetate CoA-transferase, EC 2.8.3.18
   Acetate + Succinyl-CoA <=> Acetyl-CoA + Succinate  (cytoplasm)
   Genes: PROKKA_01414

5. Butanoyl-CoA:acetate CoA-transferase, EC 2.8.3.8
   Butanoyl-CoA + Acetate <=> Butyric acid + Acetyl-CoA  (cytoplasm)
   Genes: PROKKA_02944

6. Butanoate:CoA ligase (AMP-forming), EC 6.2.1.2
   Butyric acid + ATP + CoA => AMP + Diphosphate + Butanoyl-CoA  (cytoplasm)
   Genes: PROKKA_00729 or PROKKA_00991 or PROKKA_02495

7. butanoyl-CoA:electron-transfer flavoprotein 2,3-oxidoreductase, EC 1.3.3.6, 1.3.8.1, 1.3.8.7, 1.3.99.-
   FAD + Butanoyl-CoA <=> Crotonoyl-CoA + FADH2  (cytoplasm)
   Genes: PROKKA_02811

8. (S)-3-hydroxybutanoyl-CoA hydro-lyase, EC 4.2.1.17
   (S)-3-Hydroxybutanoyl-CoA <=> Crotonoyl-CoA + H2O  (cytoplasm)
   Genes: PROKKA_00996 or PROKKA_00568 or PROKKA_03338 or PROKKA_03672 or PROKKA_03728 or PROKKA_03089 or PROKKA_01638 or PROKKA_02023 or PROKKA_03742 or PROKKA_03721 or PROKKA_03671 or PROKKA_00204 or PROKKA_00821 or PROKKA_00997

9. succinyl-CoA:acetoacetate CoA-transferase, EC 2.8.3.5
   Succinyl-CoA + Acetoacetate => Succinate + Acetoacetyl-CoA  (cytoplasm)
   Genes: PROKKA_02944 and PROKKA_02945

10. (S)-3-Hydroxybutanoyl-CoA:NAD+ oxidoreductase, EC 1.1.1.35
   (S)-3-Hydroxybutanoyl-CoA + NAD+ <=> Acetoacetyl-CoA + NADH + H+  (cytoplasm)
   Genes: PROKKA_03590 or PROKKA_02492 or PROKKA_00821

11. (S)-3-Hydroxybutanoyl-CoA:NADP+ oxidoreductase, EC 1.1.1.157
   (S)-3-Hydroxybutanoyl-CoA + NADP+ <=> Acetoacetyl-CoA + NADPH + H+  (cytoplasm)
   Genes: PROKKA_03726 or PROKKA_03673

12. (R)-3-Hydroxybutanoate:NAD+ oxidoreductase, EC 1.1.1.30
   (R)-3-Hydroxybutanoate + NAD+ <=> Acetoacetate + NADH + H2O  (cytoplasm)
   Genes: PROKKA_02936

13. 4-aminobutanoate:2-oxoglutarate aminotransferase, EC 2.6.1.19
   4-Aminobutanoate + 2-Oxoglutarate <=> Succinate semialdehyde + L-Glutamate  (cytoplasm)
   Genes: PROKKA_01364

14. succinate-semialdehyde:NAD+ oxidoreductase, EC 1.2.1.16, 1.2.1.24
   Succinate semialdehyde + NAD+ + H2O => Succinate + NADH + H+  (cytoplasm)
   Genes: PROKKA_03704 or PROKKA_01365 or PROKKA_00083

15. succinate-semialdehyde:NADP+ oxidoreductase, EC 1.2.1.16, 1.2.1.79
   Succinate semialdehyde + NADP+ + H2O => Succinate + NADPH + H+  (cytoplasm)
   Genes: PROKKA_03704 or PROKKA_01365 or PROKKA_00083

16. (R)-Acetoin:NAD+ oxidoreductase, EC 1.1.1.303
   Diacetyl + NADH + H+ => (R)-Acetoin + NAD+  (cytoplasm)
   Genes: PROKKA_02975

17. (R,R)-Butane-2,3-diol:NAD+ oxidoreductase, EC 1.1.1.4
   (R,R)-Butane-2,3-diol + NAD+ <=> (R)-Acetoin + NADH + H+  (cytoplasm)
   Genes: PROKKA_02974

18. acetoin dehydrogenase (DAC reductase), EC 1.1.1.5
   Diacetyl + NADPH + H+ => (R)-Acetoin + NADP+  (cytoplasm)
   Genes: PROKKA_02975

19. (S)-3-Hydroxybutanoyl-CoA 3-epimerase, EC 5.1.2.3
   (S)-3-Hydroxybutanoyl-CoA <=> (R)-3-Hydroxybutanoyl-CoA  (cytoplasm)
   Genes: PROKKA_01708 or PROKKA_00821

20. alcohol dehydrogenase, EC 1.1.1.-
   1-Butanol + NAD+ + H+ <=> Butanal + NADH  (cytoplasm)
   Genes: PROKKA_00569 or PROKKA_03348 or PROKKA_03358 or PROKKA_02444 or PROKKA_01272 or PROKKA_01333 or PROKKA_01635 or PROKKA_03434 or PROKKA_03353 or PROKKA_00211 or PROKKA_00733

21. Hexanoate:CoA ligase (AMP-forming), EC 6.2.1.2
   Hexanoate + ATP + CoA => AMP + Diphosphate + Hexanoyl-CoA  (cytoplasm)
   Genes: PROKKA_00729 or PROKKA_00991 or PROKKA_02495

22. (S)-Hydroxyhexanoyl-CoA hydro-lyase, EC 4.2.1.17
   trans-Hex-2-enoyl-CoA + H2O => (S)-Hydroxyhexanoyl-CoA  (cytoplasm)
   Genes: PROKKA_00997 or PROKKA_01708

23. (S)-Hydroxyhexanoyl-CoA:NAD+ oxidoreductase, EC 1.1.1.35
   (S)-Hydroxyhexanoyl-CoA + NAD+ => 3-Oxohexanoyl-CoA + NADH + H+  (cytoplasm)
   Genes: PROKKA_01708

Genes: PROKKA_00079, PROKKA_02944, PROKKA_02945, PROKKA_03704, PROKKA_01365, PROKKA_00083, PROKKA_02811, PROKKA_03740, PROKKA_03691, PROKKA_02936, PROKKA_01364, PROKKA_03590, PROKKA_02492, PROKKA_00821, PROKKA_03726, PROKKA_03673, PROKKA_02975, PROKKA_02974, PROKKA_00996, PROKKA_00568, PROKKA_03338, PROKKA_03672, PROKKA_03728, PROKKA_03089, PROKKA_01638, PROKKA_02023, PROKKA_03742, PROKKA_03721, PROKKA_03671, PROKKA_00204, PROKKA_00997, PROKKA_00595, PROKKA_00220, PROKKA_00596, PROKKA_01708, PROKKA_00569, PROKKA_03348, PROKKA_03358, PROKKA_02444, PROKKA_01272, PROKKA_01333, PROKKA_01635, PROKKA_03434, PROKKA_03353, PROKKA_00211, PROKKA_00733, PROKKA_01414, PROKKA_00729, PROKKA_00991, PROKKA_02495

Subsystem: Butanoate metabolism